Acetyl-CoA production in the mitochondrion

Organism: Plasmodium falciparum 3D7
Source: Malaria Parasite Metabolic Pathways (MPMP)

Category: Physiology > Mitochondrial functions

Roles in the map and the genes that fill them:
- Acetyl-CoA transporter: PF3D7_1036800 (acetyl-CoA transporter, putative, ACT)
- BCKDH E1 sub-unit (EC 1.2.4.4): PF3D7_1312600 (2-oxoisovalerate dehydrogenase subunit alpha, mitochondrial, putative)
- BCKDH E2 Dihydrolipoamide S-acetyltransferase (EC 2.3.1.168): PF3D7_0303700 (lipoamide acyltransferase component of branched-chain alpha-keto acid dehydrogenase complex)
- BCKDH E3 Dihydrolipoamide dehydrogenase (EC 1.8.1.4): PF3D7_1232200 (dihydrolipoyl dehydrogenase, mitochondrial)
- Pyruvate/H+ symporter: PF3D7_1340800 (mitochondrial pyruvate carrier protein 1, putative, MPC1); PF3D7_1470400 (mitochondrial pyruvate carrier protein 2, putative, MPC2)
